Relations of Homo sapiens LINC02875 in Comparative Toxicogenomics Database, through Pathway Commons

LINC02875 is affected by 17beta-estradiol [PMID 31614463]; Arsenic [PMID 21291286]; Resveratrol [PMID 23557933]; benzo[a]pyrene [PMID 27901495]; cidofovir anhydrous [PMID 25596134]; valproic acid [PMID 29154799].